MNXR154476: 1-9-Hexadecenoyl-sn-glycerol-3-phosphate O-acyltransferase (C16:0) (CoA Substrate)

Reaction: 1-9-Hexadecenoyl-2-Hexadecanoyl-sn-glycerol-3-phosphate (MNXM1093534) + CoA (MNXM727276) = hexadecanoyl-CoA (MNXM1106160) + 1-hexadec-9-enoyl-sn-glycerol 3-phosphate (MNXM91047)
Not balanced or not checked.

The same reaction in each source database:
- BiGG AGPATCOA_HDE_PALM_c (1-9-Hexadecenoyl-sn-glycerol-3-phosphate O-acyltransferase (C16:0) (CoA Substrate)): Coenzyme A + 1-9-Hexadecenoyl-2-Hexadecanoyl-sn-glycerol-3-phosphate = 1-hexadec-9-enoyl-sn-glycerol 3-phosphate + Palmitoyl-CoA (n-C16:0CoA)
